Caption: The figure shows a model for the life cycle of hepadnaviruses, as described in the text. Envelope proteins are shown in yellow, DNA containing capsids in blue and RNA containing capsids in red. Upon infection mediated by the entry receptor, NTCP, virus nucleocapsids are transported to the nucleus, where rcDNA is converted to cccDNA. cccDNA does not undergo semiconservative DNA synthesis (). Early in infection, when envelope protein concentrations are low, newly made nucleocapsids, with their enclosed viral DNA, are transported to the nucleus to amplify cccDNA copy number to up to 50 per hepatocyte (). At the same time, envelope proteins enter the ER and assemble into subviral particles (SVP) or transfer to MVBs where virion assembly is believed to occur. When sufficient envelope is present, nucleocapsids are directed to their secretory pathway and cccDNA amplification ceases. Mature virions might exit cells through exosomes (for details and references see the text). Virus with dsl DNA can also infect hepatocytes. cccDNA is formed from dsl DNA by non-homologous recombination, resulting in a loss of sequences and, generally, rendering this cccDNA unable to support virus replication (). Dsl DNA may also integrate into host DNA via non-homologous recombination; this pathway does not appear to have a role in the virus life cycle. The figure does not show “empty” HBV virions produced by infected hepatocytes because the pathway for their assembly and secretion is not yet known (}.
Paper: Molecular Biology of Hepatitis B Virus Infection. Christoph Seeger, et al. Virology. ;0:672-686. PMC4424072, F3
Pathway figure: Molecular Biology of Hepatitis B Virus Infection
